Biosynthetic pathways that branch from the central metabolite chorismate
A variant of the MenB strain of Synechocystis sp. PCC 6803 disrupts a stress response pathway allowing DMPBQ to occupy the A1 sites of photosystem I. Brandon P. Russell, et al. J Biol Chem. 2025 Dec;301(12). PMC12732320, F3

The biosynthetic pathways that branch from the central metabolite chorismate. In Synechocystis, PhQ, PQ-9, and tocopherol biosynthesis result from distinct pathways
